Cellular Mechanisms of Estrogen Action
Estrogen Hormone Biology. Katherine J. Hamilton, et al. Curr Top Dev Biol. 2017;125:109-146. PMC6206851, Figure 1

Model of nuclear and non-nuclear estrogen receptor action. Estrogen (E circles) and estrogen receptor (ER) complex binds directly to the regulatory DNA elements (estrogen responsive element (ERE) recruiting additional factors involved in transcriptional regulation. ER can also bind indirectly through a tethering mechanism to AP1 or Sp1 binding sites (GC) to regulate transcription. Growth factors (IGF, EGF) can phosphorylate ER through membrane growth factor receptor (GFR) mediated intracellular signaling pathways (P circles) to regulate gene expression in the absence of ligand (nuclear action). Estrogen also binds and activates membrane ERα or GPR30, inducing the intracellular signaling pathway (non-nuclear action) that is rapid.

Candidate Homo sapiens genes, from OCR of the figure and alias matching: FOXA1, EGF, JUN, FOS, GC
